CNB1 (SGD:S000001673)
GO-CAM causal activity model. Organism: Saccharomyces cerevisiae S288C.

Annotated activities:
- CNB1 has calcium ion binding [PMID 1321337]
- CNB1 acts in cellular response to pheromone (part of conjugation with cellular fusion) [PMID 1321337]
- CNB1 acts in intracellular monoatomic ion homeostasis [PMID 8798496]
Other statements:
- CNB1 (contributes to calcium-dependent protein serine/threonine phosphatase activity) [PMID 1321337]
- CNB1 (part of calcineurin complex) [PMID 1321337]